Serine/threonine-protein kinase Nek8 (gene NEK8, UniProt Q86SG6, HMDBP01492, locus 17q11.1); also called Never in mitosis A-related kinase 8, NimA-related protein kinase 8, Nima-related protein kinase 12a

Organism: Homo sapiens
EC: 2.7.11.1
Location: Cytoplasm
General function: Involved in protein kinase activity
Specific function: Required for renal tubular integrity
Domains: Pkinase (PF00069), RCC1 (PF00415)

Associated metabolites
Magnesium; Adenosine triphosphate; ADP

Gene Ontology
Function: protein serine/threonine kinase activity; protein kinase activity; catalytic activity; binding; transferase activity; transferase activity, transferring phosphorus-containing groups; kinase activity; nucleoside binding; purine nucleoside binding; adenyl nucleotide binding; adenyl ribonucleotide binding; atp binding
Process: protein amino acid phosphorylation; phosphorylation; cellular metabolic process; metabolic process; phosphorus metabolic process; phosphate metabolic process

References
PMID 15489334, PMID 16625196, PMID 17974005, PMID 15019993